1,1-bis(3'-indolyl)-1-(4-hydroxyphenyl)methane
Homo sapiens, Comparative Toxicogenomics Database, MeSH C552530

1,1-bis(3'-indolyl)-1-(4-hydroxyphenyl)methane results in decreased expression of protein:
- BCL2, BIRC5 (PMID 20660371)
- BID, TXNDC5 (PMID 24515801)
- EGFR, IDH1 (PMID 26035713)
- ITGB1 (PMID 26929200)

1,1-bis(3'-indolyl)-1-(4-hydroxyphenyl)methane results in decreased phosphorylation of protein:
- EIF4EBP1, MTOR, RPS6, RPS6KB1 (PMID 26035713)
- PTK2 (PMID 26929200)

1,1-bis(3'-indolyl)-1-(4-hydroxyphenyl)methane results in decreased expression of mRNA:
- ITGB1, ITGB3 (PMID 26929200)
- BIRC5 (PMID 20660371)
- TXNDC5 (PMID 24515801)

1,1-bis(3'-indolyl)-1-(4-hydroxyphenyl)methane results in increased cleavage of protein:
- CASP3, PARP1 (PMID 20660371)
- CASP7, CASP8 (PMID 24515801)

1,1-bis(3'-indolyl)-1-(4-hydroxyphenyl)methane results in increased expression of protein:
- ATF4, DDIT3 (PMID 24515801)
- SESN2 (PMID 26035713)

1,1-bis(3'-indolyl)-1-(4-hydroxyphenyl)methane results in increased expression of mRNA:
- DDIT3 (PMID 24515801)

1,1-bis(3'-indolyl)-1-(4-hydroxyphenyl)methane results in increased phosphorylation of protein:
- EIF2AK3 (PMID 26035713)

1,1-bis(3'-indolyl)-1-(4-hydroxyphenyl)methane results in increased expression of protein alternative form:
- XBP1 (PMID 24515801)

Interactions in context:
- Glutathione inhibits the reaction [1,1-bis(3'-indolyl)-1-(4-hydroxyphenyl)methane results in increased expression of ATF4 protein] (PMID 24515801)
- NR4A1 protein inhibits the reaction [1,1-bis(3'-indolyl)-1-(4-hydroxyphenyl)methane results in increased expression of ATF4 protein] (PMID 24515801)
- 1,1-bis(3'-indolyl)-1-(4-hydroxyphenyl)methane inhibits the reaction [TGFB1 protein promotes the reaction [NR4A1 protein binds to AXIN2 protein]] (PMID 26929200)
- NR4A1 protein inhibits the reaction [1,1-bis(3'-indolyl)-1-(4-hydroxyphenyl)methane results in increased expression of BCL2 protein] (PMID 20660371)
- 1,1-bis(3'-indolyl)-1-(4-hydroxyphenyl)methane inhibits the reaction [EP300 protein binds to BIRC5 promoter] (PMID 20660371)
- NR4A1 protein inhibits the reaction [1,1-bis(3'-indolyl)-1-(4-hydroxyphenyl)methane results in decreased expression of BIRC5 mRNA] (PMID 20660371)
- NR4A1 protein inhibits the reaction [1,1-bis(3'-indolyl)-1-(4-hydroxyphenyl)methane results in increased expression of BIRC5 protein] (PMID 20660371)
- NR4A1 protein inhibits the reaction [1,1-bis(3'-indolyl)-1-(4-hydroxyphenyl)methane results in increased cleavage of CASP3 protein] (PMID 20660371)
- Glutathione inhibits the reaction [1,1-bis(3'-indolyl)-1-(4-hydroxyphenyl)methane results in increased cleavage of CASP7 protein] (PMID 24515801)
- Glutathione inhibits the reaction [1,1-bis(3'-indolyl)-1-(4-hydroxyphenyl)methane results in increased cleavage of CASP8 protein] (PMID 24515801)
- NR4A1 protein inhibits the reaction [1,1-bis(3'-indolyl)-1-(4-hydroxyphenyl)methane results in increased cleavage of CASP8 protein] (PMID 24515801)
- Glutathione inhibits the reaction [1,1-bis(3'-indolyl)-1-(4-hydroxyphenyl)methane results in increased expression of DDIT3 protein] (PMID 24515801)
- NR4A1 protein inhibits the reaction [1,1-bis(3'-indolyl)-1-(4-hydroxyphenyl)methane results in increased expression of DDIT3 protein] (PMID 24515801)
- 1,1-bis(3'-indolyl)-1-(4-hydroxyphenyl)methane inhibits the reaction [EP300 protein binds to SP1 protein] (PMID 20660371)
- ITGB1 protein results in increased susceptibility to 1,1-bis(3'-indolyl)-1-(4-hydroxyphenyl)methane (PMID 26929200)
- 1,1-bis(3'-indolyl)-1-(4-hydroxyphenyl)methane inhibits the reaction [NR4A1 protein binds to TXNDC5 promoter] (PMID 24515801)
- 1,1-bis(3'-indolyl)-1-(4-hydroxyphenyl)methane inhibits the reaction [TGFB1 protein affects the localization of NR4A1 protein] (PMID 26929200)
- NR4A1 protein inhibits the reaction [1,1-bis(3'-indolyl)-1-(4-hydroxyphenyl)methane results in increased cleavage of PARP1 protein] (PMID 20660371, 24515801)
- NR4A1 protein inhibits the reaction [1,1-bis(3'-indolyl)-1-(4-hydroxyphenyl)methane results in increased expression of XBP1 protein alternative form] (PMID 24515801)
- NR4A1 protein results in increased susceptibility to 1,1-bis(3'-indolyl)-1-(4-hydroxyphenyl)methane (PMID 26035713, 26929200)
- Glutathione inhibits the reaction [1,1-bis(3'-indolyl)-1-(4-hydroxyphenyl)methane results in increased cleavage of PARP1 protein] (PMID 24515801)
- Glutathione inhibits the reaction [1,1-bis(3'-indolyl)-1-(4-hydroxyphenyl)methane results in increased expression of SESN2 protein] (PMID 26035713)
- 1,1-bis(3'-indolyl)-1-(4-hydroxyphenyl)methane inhibits the reaction [leptomycin B results in increased expression of TXNDC5 mRNA] (PMID 24515801)
- Glutathione inhibits the reaction [1,1-bis(3'-indolyl)-1-(4-hydroxyphenyl)methane results in increased expression of XBP1 protein alternative form] (PMID 24515801)

Effects on cell and tissue processes:
- 1,1-bis(3'-indolyl)-1-(4-hydroxyphenyl)methane results in increased apoptotic process, in Kidney, Cell Line, Tumor (PMID 26035713)
- 1,1-bis(3'-indolyl)-1-(4-hydroxyphenyl)methane results in increased apoptotic process, in Pancreas, Cell Line, Tumor (PMID 20660371)
- 1,1-bis(3'-indolyl)-1-(4-hydroxyphenyl)methane affects calcium ion homeostasis, in Pancreas, Cell Line, Tumor (PMID 24515801)
- 1,1-bis(3'-indolyl)-1-(4-hydroxyphenyl)methane inhibits the reaction [FN1 protein results in increased cell adhesion], in Breast, Cell Line, Tumor (PMID 26929200)
- 1,1-bis(3'-indolyl)-1-(4-hydroxyphenyl)methane inhibits the reaction [FN1 protein results in increased cell adhesion], in MCF-7 Cells (PMID 26929200)
- 1,1-bis(3'-indolyl)-1-(4-hydroxyphenyl)methane inhibits the reaction [TGFB1 protein results in increased cell migration], in Breast, Cell Line, Tumor (PMID 26929200)
- 1,1-bis(3'-indolyl)-1-(4-hydroxyphenyl)methane results in decreased cell migration, in Breast, Cell Line, Tumor (PMID 26929200)
- ITGB1 protein affects the reaction [1,1-bis(3'-indolyl)-1-(4-hydroxyphenyl)methane results in decreased cell migration], in Breast, Cell Line, Tumor (PMID 26929200)
- NR4A1 protein affects the reaction [1,1-bis(3'-indolyl)-1-(4-hydroxyphenyl)methane results in decreased cell migration], in Breast, Cell Line, Tumor (PMID 26929200)
- 1,1-bis(3'-indolyl)-1-(4-hydroxyphenyl)methane affects the reaction [NR4A1 protein affects cell population proliferation], in Pancreas, Cell Line, Tumor (PMID 20660371)
- 1,1-bis(3'-indolyl)-1-(4-hydroxyphenyl)methane results in decreased cell population proliferation, in Kidney, Cell Line, Tumor (PMID 26035713)
- 1,1-bis(3'-indolyl)-1-(4-hydroxyphenyl)methane results in decreased cell population proliferation, in Pancreas, Cell Line, Tumor (PMID 20660371)
- NR4A1 protein affects the reaction [1,1-bis(3'-indolyl)-1-(4-hydroxyphenyl)methane results in decreased cell population proliferation], in Kidney, Cell Line, Tumor (PMID 26035713)
- 1,1-bis(3'-indolyl)-1-(4-hydroxyphenyl)methane results in increased cellular response to DNA damage stimulus, in Pancreas, Cell Line, Tumor (PMID 24515801)
- 1,1-bis(3'-indolyl)-1-(4-hydroxyphenyl)methane results in increased reactive oxygen species biosynthetic process, in Kidney, Cell Line, Tumor (PMID 26035713)
- 1,1-bis(3'-indolyl)-1-(4-hydroxyphenyl)methane results in increased reactive oxygen species biosynthetic process, in Pancreas, Cell Line, Tumor (PMID 24515801)
- Glutathione inhibits the reaction [1,1-bis(3'-indolyl)-1-(4-hydroxyphenyl)methane results in increased reactive oxygen species biosynthetic process], in Pancreas, Cell Line, Tumor (PMID 24515801)
